Aminobutyrates
Sus scrofa, Comparative Toxicogenomics Database, MeSH D000613

Effects on cell and tissue processes:
- [deoxynivalenol affects butyrate metabolic process] which affects the abundance of Aminobutyrates, in Jejunum, Enterocytes, Cell Line (PMID 37257635)
